ABHD5
Organism: Homo sapiens
Identifier: Q8WTS1
Protein name: 1-acylglycerol-3-phosphate O-acyltransferase ABHD5

Regulation collected from pathway and interaction resources:
- AR (Androgen receptor) regulates transcription of ABHD5 [HTRIdb; PMID 20610535]
- Binding partners, no direction known: PLIN1 [BioGRID, HINT, HPRD, Lit-BM-17; PMID 21757733, 15136565, 17189257, 19717842]; PLIN2 [HINT, HPRD, HuRI; PMID 15136565]

Intercellular roles and location: intracellular, transmembrane